Phytochemical Compounds (part 3 of 3)
KEGG BRITE hierarchy br08003

## Terpenoids
    C11356 trans,trans,cis-Geranylgeranyl diphosphate
    C01389 Phytol
    C05427 Phytyl diphosphate
  Abietanes
    C06087 Abietate
    C11878 (-)-Abietadiene
    C09069 Carnosol
    C09092 Ferruginol
    C11879 Levopimaradiene
    C11880 Neoabietadiene
    C11889 Neoabietic acid
    C09182 Royleanone
    C09194 Taxodione
    C09196 Taxodone
  Aphidicolane
    C11890 Aphidicolan-16beta-ol
    C11892 Aphidicol-15-ene
    C11891 Aphidicol-16-ene
    C06088 Aphidicolin
  Cembrenes
    C01414 Casbene
    C11893 Cembrene
    C09140 Neocembrene
    C09072 2,7,11-Cembratrien-4,6-diol
  Clerodanes
    C09055 6-Acetylpicropolin
    C09058 Ajugarin I
    C09067 Callicarpone
    C09070 Caryoptin
    C09071 Cascarillin
    C09073 Chasmanthin
    C09075 Clerodin
    C09074 Clerodendrin A
    C09077 Columbin
    C17508 Isocolumbin
    C09136 Montanin A
    C09166 Plaunol B
    C09168 Plaunol D
    C09151 Palmarin
    C17507 Palmatoside G
    C20196 Salvinorin A
    C20205 Tanabalin
  Daphnanes
    C09080 Daphnetoxin
    C09108 Huratoxin
    C09095 Gnidicin
    C09096 Gnididin
    C09102 Gniditrin
    C09101 Gnididilatin
    C09134 Mezerein
    C09161 Pimelea factor P2
    C09179 Resiniferatoxin
    C09185 Simplexin
    C09192 Synaptolepis factor K1
    C09198 Terpenoid EA-I
    C09201 Tinyatoxin
  Gibberellins
    C09062 Antheridic acid
    C00859 Gibberellin A1
    C01699 Gibberellin A3
    C11864 Gibberellin A4
    C11871 Gibberellin A5
    C11856 Gibberellin A6
    C11867 Gibberellin A7
    C03579 Gibberellin A8
    C11870 Gibberellin A8-catabolite
    C11863 Gibberellin A9
    C11866 2,3-Dehydro-gibberellin A9
    C11857 Gibberellin A12
    C06093 Gibberellin A12 aldehyde
    C11858 Gibberellin A14
    C11853 Gibberellin A14 aldehyde
    C14162 Gibberellin A15
    C11860 Gibberellin A15 open lactone
    C02034 Gibberellin A19
    C02035 Gibberellin A20
    C11861 Gibberellin A24
    C06096 Gibberellin A29
    C11855 Gibberellin A29-catabolite
    C11868 Gibberellin A34
    C11869 Gibberellin A34-catabolite
    C11862 Gibberellin A36
    C14161 Gibberellin A37
    C11859 Gibberellin A37 open lactone
    C12308 Gibberellin A44
    C06095 Gibberellin A44 diacid
    C11865 Gibberellin A51
    C11854 Gibberellin A51-catabolite
    C06094 Gibberellin A53
    C11905 Gibberellin A53 aldehyde
  Ginkgolides
    C07605 Bilobalide
    C07601 Ginkgolide A
    C07602 Ginkgolide B
    C07603 Ginkgolide C
    C07604 Ginkgolide J
    C16816 Ginkgolide M
  Grayanoids
    C09063 Asebotoxin II
    C09103 Grayanotoxin I
    C19992 Rhodojaponin I
    C09180 Rhodojaponin IV
  Kaurenes
    C11876 6beta,7beta-Dihydroxykaurenoic acid
    C09081 7beta,12alpha-Dihydroxykaurenolide
    C11875 ent-7alpha-Hydroxykaur-16-en-19-oic acid
    C09111 Inflexin
    C09115 Isodomedin
    C06090 ent-Kaurene
    C11872 Kaur-16-en-18-ol
    C11873 Kaur-16-en-18-al
    C11874 Kaurenoic acid
    C09184 Shikodonin
    C20212 Steviol
    C09189 Stevioside
  Labdanes
    C20214 Andrographolide
    C11901 Copalyl diphosphate
    C11902 9alpha-Copalyl diphosphate
    C06089 ent-Copalyl diphosphate
    C17498 Galanolactone
    C09124 2-Ketoepimanool
    C09183 Sclareol
  Mesotricyclic diterpenoids
    C09119 Jatrophatrione
    C09120 Jatrophone
  Pimaranes
    C09148 Oryzalexin A
    C06086 Pimaradiene
    C09159 (+)-Pimaric acid
    C09118 Isopimaric acid
    C11888 Levopimaric acid
    C11877 (+)-Sandaracopimaradiene
  Podocarpanes
    C12078 Dehydroabietic acid
    C09171 Podocarpic acid
  Taxanes
    C11900 Baccatin III
    C11700 10-Deacetylbaccatin III
    C10579 Cephalomannine
    C16524 3'-N-Debenzoyltaxol
    C16523 3'-N-Debenzoyl-2'-deoxytaxol
    C07394 Paclitaxel
    C10619 Taxine A
    C19989 Taxine B
    C11894 Taxa-4(5),11(12)-diene
  Tiglianes
    C09068 Candletoxin A
    C09086 Diterpenoid EF-D
    C09087 Diterpenoid SP-II
    C09091 Euphorbia factor Ti2
    C09127 Mancinellin
    C09153 12-O-Palmitoyl-16-hydroxyphorbol 13-acetate
    C09143 Pedilstatin
    C09155 Phorbol
    C09157 Phorbol 12-tiglate 13-decanoate
    C05151 12-O-Tetradecanoylphorbol 13-acetate
    C20197 Prostratin
    C09178 Resiniferonol
  Others
    C09057 Acutilol A
    C09064 Atractyloside
    C09065 Baliospermin
    C09066 Cafestol
    C09076 Coleonol
    C09078 Cotylenin F
    C09090 Enmein
    C19991 Euphornin
    C09093 Fusicoccin H
    C09104 Hallactone A
    C09105 Hallactone B
    C09109 Hymatoxin A
    C09112 Ingenol
    C09113 Ingenol 3,20-dibenzoate
    C09110 Ineketone
    C09114 Inumakilactone A glycoside
    C09117 Isodonal
    C09121 Jodrellin A
    C09122 Kansuinine B
    C09125 Lathyrol
    C09128 Marrubiin
    C09132 Mascaroside
    C09135 Montanin
    C09137 Montanol
    C09138 Nagilactone C
    C09163 Pisiferic acid
    C09174 Ponalactone A
    C09172 Podolactone B
    C09173 Podolide
    C09175 Portulal
    C09177 Premarrubiin
    C09188 Spruceanol
    C09202 Tripdiolide
    C09204 Triptolide
    C09205 Zoapatanol
Sesterterpenoids (C25)
Triterpenoids (C30)
  Liner triterpenes
    C19835 Camelliol C
    C01054 (S)-2,3-Epoxysqualene
    C06428 (5Z,8Z,11Z,14Z,17Z)-Icosapentaenoic acid
    C00751 Squalene
  Cucurbitanes
    C01901 Cucurbitacin
    C08793 Cucurbitacin A
    C08794 Cucurbitacin B
    C08795 Cucurbitacin C
    C08796 Cucurbitacin D
    C08797 Cucurbitacin E
    C08798 Cucurbitacin F
    C08799 Cucurbitacin H
    C08800 Cucurbitacin I
    C08801 Cucurbitacin J
    C08802 Cucurbitacin L
    C08803 Cucurbitacin O
    C08804 Cucurbitacin P
    C08805 Cucurbitacin Q
    C08806 Cucurbitacin S
    C08807 11-Deoxocucurbitacin I
    C20787 23,24-Dihydrocucurbitacin B
  Dammarenes
    C08746 Ailanthinone
    C08747 Ailanthone
    C15274 Allobetulinol
    C08751 Bruceine B
    C08769 Isobrucein A
    C08770 Isobrucein B
    C08752 Bruceine D
    C08753 Bruceoside A
    C08754 Brusatol
    C08749 Bruceantin
    C08750 Bruceantinol
    C08755 Castelanone
    C08756 Chaparrin
    C08757 Chaparrinone
    C08758 Chaparrolide
    C17539 Chikusetsusaponin III
    C17544 Chikusetsusaponin Ia
    C08621 Dammarenediol-I
    C19829 Dammarenediol II
    C19834 Dammara-20,24-diene
    C08622 Dipterocarpol
    C08942 Echinocystic acid
    C08623 alpha-Elemolic acid
    C08624 Euphol
    C19833 Germanicol
    C08944 Ginsenoside Re
    C08945 Ginsenoside Rf
    C08946 Ginsenoside Rg1
    C08760 Glaucarubin
    C08763 Glaucarubinone
    C08764 Glaucarubolone
    C08947 Gymnemic acid I
    C08631 Messagenin
    C17012 Nigakilactone A
    C17013 Nigakilactone B
    C17029 Nigakilactone C
    C08778 Nigakilactone D
    C17049 Nigakilactone G
    C17030 Nigakilactone E
    C17031 Nigakilactone F
    C17032 Nigakilactone H
    C17050 Nigakilactone I
    C17033 Nigakilactone K
    C17034 Nigakilactone L
    C17035 Nigakilactone M
    C17036 Nigakilactone N
    C08776 Nigakilactone J
    C08771 Neoquassin
    C08772 Nigakihemiacetal A
    C08961 Notoginsenoside R1
    C19801 Isomultiflorenol
    C17417 Onjisaponin F
    C19918 Parkeol
    C08632 Papyriferic acid
    C17443 Platycodin A
    C17487 Platycodin C
    C17410 Platycodin D
    C17441 Polygalacin D
    C17051 Picrasin D
    C17052 Picrasin E
    C17053 Picrasin F
    C17054 Picrasin G
    C08633 Pristimerin
    C08777 Quassimarin
    C08982 Soyasaponin A1
    C08980 Soyasapogenol B
    C08983 Soyasaponin I
    C12081 Soyasaponin II
    C19865 Soyasaponin III
    C13837 Dehydrosoyasaponin I
    C08975 Saikosaponin A
    C08976 Saikosaponin BK1
    C08977 Saponoside D
    C08782 Sergeolide
    C08978 Senegin II
    C17760 Senegin III
    C17761 Senegin IV
    C08783 Simalikilactone D
    C08784 Soularubinone
    C08636 Taraxasterol
    C08637 Taraxerol
    C08638 Tingenone
    C08787 Undulatone
  Hopanes
    C08625 Fernene
    C08626 Friedelin
    C08627 Hopane-29-acetate
    C06083 Tetrahymanol
  Limonoids
    C11047 Azadirachtinin
    C06740 Glucosyl-limonin
    C03514 Limonin
    C08775 Obacunone
    C08780 Salannin
    C08785 Toonacilin
    C08786 Trichilin A
  Lupanes
    C08618 Betulin
    C08619 Betulinic acid
    C08628 Lupeol
    C08630 Lupeol acetate
    C19863 Lupan-3beta,20-diol
  Oleananes
    C08616 beta-Amyrin
    C19732 24-Hydroxy-beta-amyrin
    C08931 Barringtogenol C
    C17545 Chikusetsusaponin Ib
    C17540 Chikusetsusaponin IV
    C17543 Chikusetsusaponin V
    C08943 Flaccidin B
    C02283 Glycyrrhetinate
    C02284 Glycyrrhizinate
    C08954 alpha-Hederin
    C08955 beta-Hederin
    C17148 Oleanolic acid
    C08962 Olaxoside
    C08963 Oleanoglycotoxin-A
    C08964 Oleanoic acid 3-O-glucuronide
    C08971 Propapyriogenin A2
    C08972 Quillaic acid
    C08973 Rotundioside B
    C08984 Spinasaponin A
    C08990 Yiamoloside B
  Protostanes
    C08920 Abrusoside A
    C17459 Alisol A
    C17460 Alisol B
    C17461 Alisol C
    C08924 Astragaloside III
    C08925 Astrasieversianin XVI
    C17797 Astragaloside I
    C17798 Astragaloside II
    C17799 Astragaloside IV
    C17800 Astragaloside V
    C17801 Astragaloside VI
    C17802 Astragaloside VII
    C17538 Cimigenol
    C17793 Isoastragaloside I
    C17794 Isoastragaloside II
  Ursanes
    C08615 alpha-Amyrin
    C08617 Asiatic acid
    C16939 Crataegolic acid
    C08950 Gypsogenin
    C17890 Euscaphic acid
    C08957 Ilexolide A
    C08988 Ursolic acid
  Others
    C08921 Aescin
    C08922 Aridanin
    C08923 Arvensoside A
    C08926 Avenacin A-1
    C08927 Avenacin B-2
    C08930 Azukisaponin III
    C08932 Bayogenin 3-O-cellobioside
    C08789 Bryodulcosigenin
    C08933 Camellidin I
    C08934 Camellidin II
    C08790 Carnosifloside I
    C08791 Carnosifloside III
    C08792 Carnosifloside VI
    C08935 Cimicifugoside
    C08936 Colubrin
    C08937 Colubrinoside
    C08938 Cyclamin
    C08940 Desglucomusennin
    C08941 Dianoside A
    C08759 Eurycomalactone
    C08765 Glycinoeclepin A
    C08808 Gratiogenin
    C08949 Gypenoside XXV
    C08952 Gypsogenin 3-O-rhamnosylglucuronide
    C08953 Hederagenin 3-O-arabinoside
    C08766 Harrisonin
    C08956 Helianthoside A
    C08767 12alpha-Hydroxyamoorstatin
    C08768 Ichangin
    C08958 Lemmatoxin
    C08959 Medicagenic acid 3-O-triglucoside
    C08960 Musennin
    C08773 Nomilin
    C08965 Pfaffic acid
    C08966 Pfaffoside A
    C08967 Phaseoloside D
    C08968 Phytolaccoside B
    C08969 Pittoside A
    C08970 Primulasaponin
    C08779 Rutaevin
    C08781 Samaderin A
    C08634 Sapelin A
    C17067 Siaresinol
    C08809 Spinoside A
    C08635 Taccalonolide A
    C19832 Thalianol
    C08985 Thalicoside A
    C08986 Theasaponin
    C08987 Tubeimoside I
    C08989 Virgaureasaponin I
    C08788 Zapoterin
    C08991 Ziziphin
Steroids
  Estrane
    C00468 Estrone
  Androstane
    C00280 Androstenedione
    C00535 Testosterone
  Pregnane
    C08837 Poststerone
  Cardanolide
    C08845 Adynerin
    C08843 Adonitoxin
    C08847 alpha-Antiarin
    C08848 Antioside
    C08849 Asclepin
    C08850 Aspecioside
    C08851 Bipindoside
    C08854 Calactin
    C08855 Calotropin
    C19984 Cerberin
    C08857 Cerbertin
    C08858 Convallatoxin
    C19986 Convalloside
    C08859 Cymarin
    C08860 Decoside
    C08861 Diginatin
    C06955 Digitoxin
    C08862 Digitalin
    C06956 Digoxin
    C08863 Divaricoside
    C08864 Divostroside
    C08865 Eriocarpin
    C08866 Gitoxin
    C08869 Helveticoside
    C08870 Labriformidin
    C08871 Labriformin
    C08874 Lokundjoside
    C08875 Musaroside
    C08876 Neriifolin
    C19987 Oleandrin
    C01443 Ouabain
    C08877 Rhodexin A
    C08878 Sarmentoloside
    C08881 k-Strophanthoside
    C19988 Strophanthidin
    C08882 Thevetin A
    C08856 Thevetin B
    C08883 Uscharidin
    C08884 Vernadigin
  Bufanolide
    C08852 Bryophyllin A
    C08853 Bryotoxin A
    C08867 Hellebrigenin 3-acetate
    C08868 Hellebrin
    C08872 Lanceotoxin A
    C08873 Lanceotoxin B
    C08879 Scillaren A
    C08880 Scilliroside
  Cholestane
    C08811 Ajugasterone C
    C00187 Cholesterol
    C00477 Ecdysone
    C02633 20-Hydroxyecdysone
    C08819 Inokosterone
    C08825 Lophenol
    C08905 Osladin
    C08835 Ponasterone A
    C08832 Podecdysone B
    C08834 Polypodine B
    C08833 Pollinastanol
    C08838 Pterosterone
  Spirostan
    C08886 Asparagoside A
    C08885 Agavoside A
    C08890 Convallagenin A
    C08891 Convallamarogenin
    C08893 Convallasaponin A
    C08894 Deltonin
    C00765 Digitonin
    C08896 Digitogenin
    C08897 Dioscin
    C08898 Diosgenin
    C08899 Gitogenin
    C16819 Neotigogenin
    C08900 Gitonin
    C08902 Hecogenin
    C17003 Neogitogenin
    C04715 Nuatigenin
    C08906 Parillin
    C08909 Ruscogenin
    C03963 Sarsasapogenin
    C08912 Sarsasapogenin 3-O-4G-rhamnosylsophoroside
    C08913 Smilagenin
    C08915 Tigonin
    C08914 Tigogenin
    C17074 Timosaponin A-I
    C08916 Tokoronin
    C08918 Yamogenin
    C08919 Yamogenin 3-O-neohesperidoside
  Furostan
    C08887 Avenacoside A
    C08888 Avenacoside B
    C08889 Capsicoside A
    C08892 Convallamaroside
    C08895 Deltoside
    C08901 Gracillin
    C08908 Protogracillin
    C08904 Officinalisnin I
    C08907 Protodioscin
    C17468 Methylprotodioscin
    C17469 Pseudoprotodioscin
    C08910 Ruscoside
    C08911 Sarsaparilloside
    C08917 Trigonelloside C
  Ergostane
    C08813 Brassicasterol
    C08814 Brassinolide
    C11049 24-epi-Brassinolide
    C11050 25-Hydroxy-24-epi-brassinolide
    C01789 Campesterol
    C15789 6-Oxocampestanol
    C15795 22alpha-Hydroxy-campesterol
    C15794 Castasterone
    C15790 Cathasterone
    C08829 Makisterone B
    C15793 Typhasterol
  Stigmastane
    C08810 Ajugalactone
    C08816 Cyasterone
    C08817 Fucosterol
    C08821 Isofucosterol
    C08836 Poriferasterol
    C08839 Schottenol
    C08840 alpha-Spinasterol
    C01753 beta-Sitosterol
    C05442 Stigmasterol
    C19654 gamma-Sitosterol
  Cycloartane
    C01902 Cycloartenol
    C08830 24-Methylenecycloartanol
  Others
    C08831 Miroestrol
    C18164 Deoxymiroestrol
    C08841 Withaferin A
    C08842 Withanolide D
Carotenoids and apocarotenoids
  Carotenoids
    C08579 Antheraxanthin
    C08580 Astaxanthin
    C08583 Canthaxanthin
    C08584 Capsanthin
    C08585 Capsorubin
    C05433 alpha-Carotene
    C02094 beta-Carotene
    C08587 beta-Carotene 5,6-epoxide
    C05435 gamma-Carotene
    C08586 delta-Carotene
    C16276 epsilon-Carotene
    C05430 all-trans-zeta-Carotene
    C08605 Citroxanthin
    C15981 alpha-Cryptoxanthin
    C08591 beta-Cryptoxanthin
    C08593 Eschscholtzxanthin
    C08594 Flavoxanthin
    C08596 Fucoxanthin
    C08599 Lactucaxanthin
    C08601 Lutein
    C08602 Lutein 5,6-epoxide
    C05432 Lycopene
    C08603 Lycoxanthin
    C08606 Neoxanthin
    C13431 9'-cis-Neoxanthin
    C05413 Phytoene
    C05421 15-cis-Phytoene
    C05414 all-trans-Phytofluene
    C08610 Rhodoxanthin
    C08611 Rubixanthin
    C08614 Violaxanthin
    C13433 9-cis-Violaxanthin
    C14146 alpha-Zeacarotene
    C06098 Zeaxanthin
    C08590 Zeinoxanthin
  Apocarotenoids
    C06082 Abscisate
    C08582 Bixin
    C08589 Crocin
    C08588 Crocetin
    C19867 beta-D-Glucosyl crocetin
    C17513 beta-D-Gentiobiosyl beta-D-glucosyl crocetin
    C20425 beta-Cyclocitral
    C12286 alpha-Ionone
    C12287 beta-Ionone
    C20426 Mycorradicin
    C17055 Picrocrocin
    C17062 Safranal
    C09186 Sorgolactone
    C09190 Strigol
    C18037 5-Deoxystrigol
Others
  Polyterpenoids
    C04217 all-trans-Pentaprenyl diphosphate
    C01230 all-trans-Hexaprenyl diphosphate
    C04216 all-trans-Heptaprenyl diphosphate
    C04146 all-trans-Octaprenyl diphosphate
    C04145 all-trans-Nonaprenyl diphosphate
    C17432 all-trans-Decaprenyl diphosphate
    C04574 di-trans,poly-cis-Undecaprenyl diphosphate
    C02321 Rubber particle

## Polyketides
Anthraquinones
  Anthrone type
    C16760 Aloe emodin anthrone
    C10305 Barbaloin
    C17778 Isobarbaloin
    C10307 Cascaroside A
    C16799 Cascaroside B
    C16801 Cascaroside C
    C16800 Cascaroside D
    C10314 Chrysarobin
    C07606 Hypericin
    C10404 Sennoside A
    C13526 Sennoside B
    C16797 Sennoside C
    C16798 Sennoside D
  Anthraquinone type
    C10294 Aloe-emodin
    C01474 Alizarin
    C10291 Alizarin 2-methyl ether
    C10297 Anthragallol
    C17670 Aurantio-obtusin
    C10303 Aurantio-obtusin beta-D-glucoside
    C10308 Cassiamin C
    C10315 Chrysophanol
    C10316 Chrysophanol 8-O-beta-D-glucoside
    C10312 Danthron
    C10327 Digiferrugineol
    C10334 Dothistromin
    C10343 Emodin
    C10345 Emodin 8-glucoside
    C10311 7-Chloroemodin
    C10360 2-Isoprenylemodin
    C10346 Frangulin A
    C10349 Frangulin B
    C16802 Glucofrangulin A
    C16803 Glucofrangulin B
    C10354 2-Hydroxymethylanthraquinone
    C10329 1,4-Dihydroxy-2-methylanthraquinone
    C10365 Knipholone
    C10369 Lucidin
    C10370 Lucidin omega-methyl ether
    C17040 Obtusin
    C17039 Obtusifolin
    C10381 Obtusifolin 2-glucoside
    C17669 Chryso-obtusin
    C10313 Chryso-obtusin glucoside
    C10374 Morindaparvin A
    C10376 Morindone
    C10379 Norobtusifolin
    C17045 Physcion
    C10382 Physcion 8-gentiobioside
    C10384 Physcion 8-glucoside
    C10395 Purpurin
    C10397 Purpurin 1-methyl ether
    C10394 Pseudopurpurin
    C01448 Questin
    C17811 Questinol
    C10401 Rhein
    C10402 Rubiadin
    C10405 Tectoquinone
    C10407 Ventinone A
Pyrones
  alpha-Pyrones
    C09952 Methysticin
    C09926 Dihydromethysticin
    C09947 Kawain
    C09925 5,6-Dehydrokawain
    C09980 Yangonin
  Monocyclic gamma-pyrones
    C08476 Chelidonic acid
    C11918 Maltol
    C20209 Meconic acid
  Chromones
    C08994 Aloesin
    C08996 Biflorin
    C08999 Capillarisin
    C09000 Cimifugin
    C09002 8-(3,3-Dimethylallyl)spatheliachromene
    C20210 Eugenin
    C17483 Hamaudol
    C09010 Khellin
    C09011 Khellol glucoside
    C09012 Lathodoratin
    C08485 2-(4-Methoxyphenethyl)chromone
    C09014 5-O-Methylalloptaeroxylin
    C09016 5-O-Methylvisamminol
    C09029 Ptaerochromenol
    C09030 Ptaeroglycol
    C09031 Pulverochromenol
    C09048 Spathelia bischromene
    C09049 Visnagin
  Naphthopyrones
    C08995 Aurasperone D
    C10306 Bikaverin
    C09044 Quinquangulin
    C09047 Rubrofusarin
  Xanthenes
    C10052 Athyriol
    C10069 Isoathyriol
    C10053 Bellidifolin
    C10054 Calophyllin B
    C10055 Dehydrocycloguanandin
    C10056 Demethylbellidifolin
    C10059 6-Deoxyjacareubin
    C10060 3,5-Dimethoxy-1,6-dihydroxyxanthone
    C10061 Euxanthone
    C10063 Gartanin
    C10064 Gentiacaulein
    C10065 Gentisein
    C10070 Isogentisin
    C10067 Irisxanthone
    C10071 1-Isomangostin
    C10074 Jacareubin
    C10075 Lancerin
    C10076 Macluraxanthone
    C10077 Mangiferin
    C10080 Mangostin
    C10081 Mesuaxanthone A
    C10082 Mesuaxanthone B
    C10083 2-O-Methylswertianin
    C10086 Norathyriol
    C10087 Norlichexanthone
    C10088 Norswertianin
    C10089 Norswertianolin
    C10090 Psorospermin
    C10091 Swerchirin
    C10092 Swertianin
    C10093 Swertianolin
    C10094 1,3,5-Trihydroxyxanthone
    C10095 Tripteroside
Others
  Cannabinoids
    C07578 Cannabidiol
    C20217 Cannabidivarin
    C20218 Cannabielsoin
    C20219 Cannabigerol
    C07580 Cannabinol
    C08998 Cannabichromene
    C06972 Tetrahydrocannabinol
  Phloroglucinols
    C20206 Albaspidin BB
    C10672 Aspidin
    C10673 Aspidinol
    C20207 Grandinol
    C10695 Humulone
    C10704 alpha-Kosin
    C10706 Lupulone
    C10721 Rottlerin

## Fatty acids related compounds
Fatty acids
  Saturated fatty acids
    C06425 Arachidic acid
    C08281 Behenic acid
    C00246 Butyric acid
    C01585 Caproic acid
    C01571 Capric acid
    C02679 Lauric acid
    C06424 Myristic acid
    C06423 Octanoic acid
    C00249 Palmitic acid
    C01530 Stearic acid
  Unsaturated fatty acids
    C08316 Erucic acid
    C01595 Linoleic acid
    C06426 gamma-Linolenic acid
    C08322 Myristoleic acid
    C00712 Oleic acid
    C08362 Palmitoleic acid
    C08364 Punicic acid
    C08365 Ricinoleic acid
    C08367 Vaccenic acid
  Polyynes
    C08402 Cicutoxin
    C20044 Enanthotoxin
    C08450 Falcarinol
    C16792 Panaxytriol
    C08461 Thiarubrine A
    C08462 Thiarubrine B
    C19993 Virol A
    C19994 Virol B
    C08465 Wyerone
  Others
    C20213 Annonacin
    C08467 Asimicin
    C08282 Chaulmoogric acid
    C16795 Hydnocarpic acid
    C08491 Jasmonate
    C08321 Malvalic acid
    C08366 Sterculic acid
    C08572 Uvaricin
    C08368 Vernolic acid

## Amino acid related compounds
Betalains
  Betacyanins
    C08537 Amaranthin
    C08539 Betanidin
    C08540 Betanin
    C08541 Bougainvillein-r-I
    C08542 Celosianin II
    C17757 2-Descarboxy-betanidin
    C08544 Gomphrenin-I
    C08547 Gomphrenin-V
    C08550 Iresinin I
    C08551 Isobetanin
    C08567 Prebetanin
  Betaxanthins
    C08543 Dopaxanthin
    C08548 Humilixanthin
    C08549 Indicaxanthin
    C17754 3-Methoxytyramine-betaxanthin
    C08554 Miraxanthin-I
    C08555 Miraxanthin-II
    C08556 Miraxanthin-III
    C08557 Miraxanthin-V
    C08559 Musca-aurin-I
    C08560 Musca-aurin-II
    C08562 Musca-aurin-VII
    C08564 Portulacaxanthin I
    C08565 Portulacaxanthin II
    C08566 Portulacaxanthin III
    C08568 Vulgaxanthin-I
    C08569 Vulgaxanthin-II
  Others
    C08538 Betalamic acid
    C08563 Muscapurpurin
Cyanogenic glucosides
  Cyanogenic glucosides derived from phenylalanine
    C08325 Amygdalin
    C08326 Anthemis glycoside A
    C08327 Anthemis glycoside B
    C08335 Lucumin
    C00844 Prunasin
    C01870 (R)-Vicianin
    C08345 Zierin
  Cyanogenic glucosides derived from thyrosine
    C05143 Dhurrin
    C08330 p-Glucosyloxymandelonitrile
    C08339 Proteacin
    C01855 Taxiphyllin
    C08342 Triglochinin
  Cyanogenic glucosides derived from valine or isoleucine
    C01594 Linamarin
    C08333 Linustatin
    C08334 Lotaustralin
    C08336 Neolinustatin
    C08340 Sarmentosin
  Cyanogenic glucosides derived from leucine
    C08328 Cardiospermin
    C08332 Heterodendrin
    C08337 Proacaciberin
    C08338 Proacacipetalin
  Cyanogenic glucosides derived from nonprotein amino acid
    C08329 Deidaclin
    C08331 Gynocardin
    C08344 Volkenin
  Cyanogenic glucosides derived from other origin
    C08324 Acalyphin
  Others
    C01418 Cycasin
    C08512 Ranunculin
Glucosinolates
  Glucosinolates derived from methionine
    C08412 3-Methylthiopropyl glucosinolate
    C08409 4-Methylthiobutyl glucosinolate
    C08420 4-Methylsufinyl-3-butenyl glucosinolate
    C08410 4-Methylsulfonylbutyl glucosinolate
    C08401 5-Methylthiopentyl glucosinolate
    C17250 6-Methylthiohexyl glucosinolate
    C17252 7-Methylthioheptyl glucosinolate
    C08411 3-Methylsulfinylpropyl glucosinolate
    C08405 3-Methylsufonylpropyl glucosinolate
    C08419 4-Methylsulfinylbutyl glucosinolate
    C08400 5-Methylsulfinylpentyl glucosinolate
    C17271 8-Methylsulfinyloctyl glucosinolate
    C17272 9-Methylsulfinylnonyl glucosinolate
    C08427 2-Propenyl glucosinolate
    C08415 3-Butenyl glucosinolate
    C08403 4-Pentenyl glucosinolate
    C08425 2(R)-2-Hydroxy-3-butenyl glucosinolate
    C08416 2-Hydroxy-4-pentenyl glucosinolate
  Glucosinolates derived from leucine
    C08408 Glucoconringiin
    C17256 2-Methylpropyl glucosinolate
  Glucosinolates derived from isoleucine
    C08407 1-Methylpropyl glucosinolate
    C17257 2-Methylbutyl glucosinolate
    C08406 2-Hydroxy-2-methylbutyl glucosinolate
  Glucosinolates derived from valine
    C08418 Glucoputranjivin
    C17275 Glucosisymbrin
  Glucosinolates derived from alanine
    C08404 Methyl glucosinolate
    C08413 Ethyl glucosinolate
  Glucosinolates derived from phenylalanine
    C02153 Benzyl glucosinolate
    C08417 2-Phenylethyl glucosinolate
    C17274 2(R)-Hydroxy-2-phenylethyl glucosinolate
  Glucosinolates derived from tyrosine
    C08426 p-Hydroxybenzyl glucosinolate
    C17273 4-Methoxybenzyl glucosinolate
  Glucosinolates derived from tryptophan
    C05837 Glucobrassicin
    C08424 Neoglucobrassicin
    C08428 (N-Sulfoindol-3-yl)methylglucosinolate
Others
  Amines
    C00179 Agmatine
    C00436 N-Carbamoylputrescine
    C08303 Galegine
    C08307 Hordatine A
    C08308 Hordatine B
  Amides
    C20204 Entadamide A
    C17091 alpha-Sanshool
    C17827 Hydroxy-gamma-sanshool
  Capsaicinoids and derivatives
    C06866 Capsaicin
    C20203 Capsiate
    C16952 Dihydrocapsaicin
    C20215 Homocapsaicin
    C20216 Nordihydrocapsaicin

## Others
Naphthoquinones
  alpha-Naphthoquinones
    C10368 Lawsone
    C03840 Juglone
    C10366 Lapachol
    C10325 Deoxylapachol
    C10335 Droserone
    C10398 Ramentaceone
    C17412 Shikonin
Tannins and galloyl derivatives
  Galloyl derivatives
    C10788 Ellagic acid
    C01424 Gallate
  Gallotannins
    C01108 Pyrogallol
  Ellagitannins
    C10210 Agrimoniin
    C10211 Alnusiin
    C10212 Casuarictin
    C10213 Casuarinin
    C10214 Chebulagic acid
    C10215 Chebulinic acid
    C10219 Corilagin
    C10218 Coriariin A
    C10224 Eugeniin
    C10220 3,5-Di-O-galloyl-4-O-digalloylquinic acid
    C10229 Gemin A
    C10230 Geraniin
    C10232 Isoterchebin
    C10235 Mallotusinic acid
    C10236 Pedunculagin
    C04576 Pentagalloylglucose
    C10240 Rugosin D
    C10241 Tellimagrandin I
    C10243 1,2,3,4-Tetragalloyl-alpha-D-glucose
    C10836 3,4,3'-Tri-O-methylellagic acid
  Miscellaneous galloyl derivatives
    C10242 Terminalin
Others
  Neoflavonoids
    C09158 Calophyllolide
    C10414 Dalbergin
    C09275 Mammeisin
    C10504 Melannin
  Others
    C16913 Anemonin
    C19515 Braxin C
    C07090 Protoanemonin
    C08287 Hypoglycin
    C08280 Hypoglycin B
    C10839 Urushiol III
